GRH1 (SGD:S000002925)
Organism: Saccharomyces cerevisiae S288C
Type: Gene Ontology causal activity model

Annotated activities:
- GRH1 acts in protein secretion (part of cellular response to starvation; input ACB1) [mutant phenotype: PMID 20156967]
- GRH1 acts in endoplasmic reticulum to Golgi vesicle-mediated transport [genetic interaction: PMID 17261844]
- GRH1 has protein-containing complex binding; input COPII vesicle coat complex [direct assay: PMID 17261844]
Other statements:
- GRH1 (located in Golgi membrane) [direct assay: PMID 17261844]
- GRH1 (located in cis-Golgi network) [mutant phenotype: PMID 17261844]
- GRH1 (located in cytoplasm) [high throughput direct assay: PMID 11914276]
- GRH1 (located in cytosol) [high throughput direct assay: PMID 26928762]